A biochemical reaction

Equation
L-Tryptophan + NADP+ + H2O <=> Indolepyruvate + Ammonia + NADPH + H+

Compounds
- H2O (C00001, H2O)
- NADPH (C00005, C21H30N7O17P3)
- NADP+ (C00006, C21H29N7O17P3)
- Ammonia (C00014, NH3)
- L-Tryptophan (C00078, C11H12N2O2)
- H+ (C00080, H)
- Indolepyruvate (C00331, C11H9NO3)

Substrate-product pairs
- NADPH / NADP+ (RC00001)
- L-Tryptophan / Indolepyruvate (RC00006)

The reaction described above: L-tryptophan:NADP+ oxidoreductase (deaminating)
KEGG reaction R00676

Enzymes
- tryptophan dehydrogenase (EC 1.4.1.19)

Comment
- see R00675 (NADH)

Cross-references
- RHEA: 13480
